Thiamine metabolism in Natronomonas pharaonis
Subsystem of OptFlux repository model iOG654, a genome-scale metabolic model of Natronomonas pharaonis. It holds 12 reactions.
The model file names no subsystems; reactions are grouped by the subsystem or pathway that their identifiers have in BiGG, VMH, KEGG or MetaCyc, so a group may be only a fragment of its pathway.

1. 2.7.1.50
   ATP + 5-(2-Hydroxyethyl)-4-methylthiazole => ADP + 4-Methyl-5-(2-phosphoethyl)-thiazole + H+  (intracellular)

2. 2.5.1.3
   2-Methyl-4-amino-5-hydroxymethylpyrimidine diphosphate + 4-Methyl-5-(2-phosphoethyl)-thiazole => Pyrophosphate + Thiamin monophosphate  (intracellular)

3. 3.1.3.-
   Thiamin monophosphate + H2O => Thiamin + Orthophosphate  (intracellular)

4. 2.7.4.16
   ATP + Thiamin monophosphate => ADP + Thiamin diphosphate  (intracellular)

5. 3.6.1.15
   Thiamin diphosphate + H2O => Thiamin monophosphate + Orthophosphate + H+  (intracellular)

6. ThiC
   Aminoimidazole ribotide => 4-Amino-5-hydroxymethyl-2-methylpyrimidine  (intracellular)

7. 2.7.1.49
   ATP + 4-Amino-5-hydroxymethyl-2-methylpyrimidine => ADP + 4-Amino-2-methyl-5-phosphomethylpyrimidine + H+  (intracellular)

8. 2.7.4.7
   ATP + 4-Amino-2-methyl-5-phosphomethylpyrimidine => ADP + 2-Methyl-4-amino-5-hydroxymethylpyrimidine diphosphate  (intracellular)

9. ThiF
   ATP => Thiamine biosynthesis intermediate 4 + Pyrophosphate  (intracellular)

10. ThiI
   Thiamine biosynthesis intermediate 3 + Thiamine biosynthesis intermediate 4 => Thiamine biosynthesis intermediate 5  (intracellular)

11. 1.4.3.19
   Glycine => Iminoglycine + 3 H+  (intracellular)

12. 2.8.1.7
   L-Cysteine => Thiamine biosynthesis intermediate 3 + L-Alanine  (intracellular)